RHEA:50864: (9Z,12Z)-octadecadienoate + AH2 + O2 = 9-hydroxy-(10E,12Z)-octadecadienoate + A + H2O

Left side:
- (9Z,12Z)-octadecadienoate [linoleate]: CHEBI:30245; formula C18H31O2, charge -1; SMILES CCCCC/C=C\C/C=C\CCCCCCCC(=O)[O-]
- AH2 [hydrogen donor]: CHEBI:17499; formula H2R, charge 0; SMILES [H]*[H]
- O2 [dioxygen]: CHEBI:15379; formula O2, charge 0; SMILES O=O
Right side:
- 9-hydroxy-(10E,12Z)-octadecadienoate [9-HODE(1−)]: CHEBI:133820; formula C18H31O3, charge -1; SMILES CCCCC/C=C\C=C\C(O)CCCCCCCC(=O)[O-]
- A [hydrogen acceptor]: CHEBI:13193; formula R, charge 0; SMILES *
- H2O [water]: CHEBI:15377; formula H2O, charge 0; SMILES O
Reaction SMILES (left to right): CCCCC/C=C\C/C=C\CCCCCCCC(=O)[O-].[H]*[H].O=O>>CCCCC/C=C\C=C\C(O)CCCCCCCC(=O)[O-].*.[H]O[H]
Status: approved, chemically balanced.
General form of 2 reaction(s):
- (9Z,12Z)-octadecadienoate + AH2 + O2 = (9R)-hydroxy-(10E,12Z)-octadecadienoate + A + H2O (RHEA:75447)
- (9Z,12Z)-octadecadienoate + AH2 + O2 = (9S)-hydroxy-(10E,12Z)-octadecadienoate + A + H2O (RHEA:75459)

Enzymes curated in Swiss-Prot (9 proteins, 9 organisms):
- Homo sapiens (Human): PTGS2, Prostaglandin G/H synthase 2 (P35354; physiological direction left-to-right; experimental; PMID:11034610, PMID:11192938, PMID:7642610)
- Ovis aries (Sheep): PTGS2, Prostaglandin G/H synthase 2 (P79208; physiological direction left-to-right; experimental; PMID:9448728)
- Bos taurus (Bovine): PTGS2, Prostaglandin G/H synthase 2 (O62698; physiological direction left-to-right; by similarity)
- Cavia porcellus (Guinea pig): PTGS2, Prostaglandin G/H synthase 2 (P70682; physiological direction left-to-right; by similarity)
- Equus caballus (Horse): PTGS2, Prostaglandin G/H synthase 2 (O19183; physiological direction left-to-right; by similarity)
- Mus musculus (Mouse): Ptgs2, Prostaglandin G/H synthase 2 (Q05769; physiological direction left-to-right; by similarity)
- Neogale vison (American mink) (Mustela vison): PTGS2, Prostaglandin G/H synthase 2 (O62725; physiological direction left-to-right; by similarity)
- Oryctolagus cuniculus (Rabbit): PTGS2, Prostaglandin G/H synthase 2 (O02768; physiological direction left-to-right; by similarity)
- Rattus norvegicus (Rat): Ptgs2, Prostaglandin G/H synthase 2 (P35355; physiological direction left-to-right; by similarity)

Literature: PMID:11192938, PMID:11034610
